Reaction: trans-2-Enoyl-OPC4-CoA (MNXM1363918) [side 1] = trans-2-Enoyl-OPC4-CoA (MNXM1363918) [side 2]
Mass and charge balanced. Transport between compartments.
Compounds:
- trans-2-Enoyl-OPC4-CoA (MNXM1363918; keggC:C16336), C35H54N7O18P3S, charge 0, SMILES CC/C=C\C[C@@H]1C(=O)CC[C@@H]1C/C=C/C(=O)SCCNC(=O)CCNC(=O)[C@H](O)C(C)(C)COP(=O)(O)OP(=O)(O)OC[C@H]1O[C@@H](N2C=NC3=C2N=CN=C3N)[C@H](O)[C@@H]1OP(=O)(O)O

The same reaction in each source database:
- ModelSEED: OPC4-trans-2-enoyl-CoA [inside] = OPC4-trans-2-enoyl-CoA [outside]

Names: TR_met700_c_x; TR_met700_c_m

Source identifiers: ModelSEED rxn31943, ModelSEED rxn31948
MetaNetX MNXR180075
